Organism: Homo sapiens
Source: UniProt family, family

Members (37):
1. DEFB1, DEFB103B, DEFB104A, DEFB105A, DEFB106B, DEFB107B, DEFB108A, DEFB108B, DEFB109B, DEFB109C, DEFB109D, DEFB110, DEFB112, DEFB113, DEFB114, DEFB115, DEFB116, DEFB118, DEFB119, DEFB121, DEFB123, DEFB124, DEFB125, DEFB126, DEFB127, DEFB128, DEFB129, DEFB130A, DEFB130B, DEFB131A, DEFB131B, DEFB132, DEFB133, DEFB134, DEFB135, DEFB136, DEFB4A

Category: Beta-defensin